Carbon fixation in photosynthetic organisms in Corynebacterium striatum
Subsystem of iCstrKCNa01FB23 (BioModels MODEL2304270005), a genome-scale metabolic model of Corynebacterium striatum. It holds 12 reactions and 16 genes.

- 2-Oxoglutarate + L-Alanine <=> L-Glutamate + Pyruvate in the cytosol. L-alanine transaminase (EC 2.6.1.2), encoded by WP_086891642.
- 2-Oxoglutarate + L-Aspartate <=> L-Glutamate + Oxaloacetate in the cytosol. Aspartate transaminase (EC 2.6.1.1), encoded by WP_086890622 or WP_086891642 or WP_086891994.
- L-Malate + NAD+ <=> H+ + NADH + Oxaloacetate in the cytosol. Malate dehydrogenase (EC 1.1.1.37), encoded by WP_086890518 or WP_086890870.
- ATP + Oxaloacetate => ADP + CO2 + Phosphoenolpyruvate in the cytosol. Phosphoenolpyruvate carboxykinase (EC 4.1.1.49), encoded by WP_086890610.
- CO2 + H2O + Phosphoenolpyruvate => H+ + Oxaloacetate + Phosphate in the cytosol. Phosphoenolpyruvate carboxylase (EC 4.1.1.31), encoded by WP_086891991.
- D-Fructose 1,6-bisphosphate <=> Dihydroxyacetone phosphate + Glyceraldehyde 3-phosphate in the cytosol. Fructose-bisphosphate aldolase (EC 4.1.2.13), encoded by WP_086890654.
- Dihydroxyacetone phosphate <=> Glyceraldehyde 3-phosphate in the cytosol. Triose-phosphate isomerase (EC 5.3.1.1), encoded by WP_046645945.
- Glyceraldehyde 3-phosphate + NAD+ + Phosphate <=> 3-Phospho-D-glyceroyl phosphate + H+ + NADH in the cytosol. Glyceraldehyde-3-phosphate dehydrogenase (EC 1.2.1.59), encoded by WP_086891444 or WP_086891717.
- 3-Phospho-D-glycerate + ATP <=> 3-Phospho-D-glyceroyl phosphate + ADP in the cytosol. Phosphoglycerate kinase (EC 2.7.2.3), encoded by WP_086891443.
- D-Erythrose 4-phosphate + D-Xylulose 5-phosphate <=> D-Fructose 6-phosphate + Glyceraldehyde 3-phosphate in the cytosol. Transketolase (EC 2.2.1.1), encoded by WP_086891438.
- D-Fructose 1,6-bisphosphate + H2O => D-Fructose 6-phosphate + Phosphate in the cytosol. Fructose-bisphosphatase (EC 3.1.3.11), encoded by WP_086891678 or WP_086891811.
- D-Ribulose 5-phosphate <=> D-Xylulose 5-phosphate in the cytosol. Ribulose 5-phosphate 3-epimerase (EC 5.1.3.1), encoded by WP_086891453.